Reaction catalysed:
- Endonucleolytic cleavage near pyrimidine dimers to products with 5'-phosphate

This is EC 3.1.25.1, deoxyribonuclease (pyrimidine dimer).
Other names: endodeoxyribonuclease (pyrimidine dimer)
Class: Hydrolases (EC 3.-.-.-) > Acting on ester bonds (EC 3.1.-.-) > Site-specific endodeoxyribonucleases specific for altered bases (EC 3.1.25.-)
Comments:
- Acts on a damaged strand, 5' from the damaged site.
- Similar enzymes: T4 endonuclease V, Escherichia coli endonuclease III and V, correndonuclease II.
